An enzyme

## Reaction
Hydrolysis of terminal non-reducing beta-D-fructofuranoside residues in beta-D-fructofuranosides

## Reactions in KEGG
Sucrose + H2O <=> D-Fructose + D-Glucose (R00801)
Sucrose + H2O <=> beta-D-Fructose + alpha-D-Glucose (R00802)
Sucrose + H2O <=> beta-D-Fructose + alpha-D-Glucose (R06088)
Raffinose + H2O <=> Melibiose + D-Fructose (R02410)
Stachyose + H2O <=> D-Gal alpha 1->6D-Gal alpha 1->6D-Glucose + D-Fructose (R03635)
Sucrose 6-phosphate + H2O <=> D-Fructose + D-Glucose 6-phosphate (R03921)
Raffinose + H2O <=> Melibiose + D-Fructose (R06100)
Stachyose + H2O <=> Manninotriose + D-Fructose (R06101)
Sucrose 6'-phosphate + H2O <=> beta-D-Fructose + alpha-D-Glucose 6-phosphate (R06102)

## Pathways
Galactose metabolism (map00052)
Starch and sucrose metabolism (map00500)
Metabolic pathways (map01100)
Biosynthesis of secondary metabolites (map01110)

Name of this enzyme: beta-fructofuranosidase
EC 3.2.1.26
Class: Hydrolases > Glycosylases > Glycosidases, i.e. enzymes that hydrolyse O- and S-glycosyl compounds
Systematic name: beta-D-fructofuranoside fructohydrolase
Also called: invertase; saccharase; glucosucrase; beta-h-fructosidase; beta-fructosidase; invertin; sucrase; maxinvert L 1000; fructosylinvertase; alkaline invertase; acid invertase

## Comment
Substrates include sucrose; also catalyses fructotransferase reactions.

## Orthologs
beta-fructofuranosidase (INV, sacA, K01193): budding yeast SUC2; Arabidopsis ATBETAFRUCT4, FRUCT5, AT1G62660, cwINV4, CWINV5, ATBFRUCT1, CWINV2, cwINV6
beta-fructofuranosidase (CINV, K28898): Arabidopsis A/N-InvD, CINV1, A/N-InvA, A/N-InvF, INVH, A/N-InvC, CINV2, A/N-InvB, INV-E

## History
EC 3.2.1.26 created 1961

## References
Myrback K. Invertases. In: Boyer PD, Lardy H, Myrback K (eds). The Enzymes. 2nd ed. Vol. 4. New York: Academic Press; 1960. p. 379-396.
Neumann NP and Lampen JO. Purification and properties of yeast invertase. Biochemistry 6:468-75 (1967) PMID:4963242
